Chitin degradation in Escherichia coli (strain UTI89 / UPEC)

Class: Glycan degradation

Member: Chitooligosaccharide deacetylase, gene chbG (UTI89_C1926), UniProt Q1RB62, EC 3.5.1.105
  N,N'-diacetylchitobiose + H2O = N-acetyl-beta-D-glucosaminyl-(1->4)-D-glucosamine + acetate [RHEA:27469]
  diacetylchitobiose-6'-phosphate + H2O = N'-monoacetylchitobiose-6'-phosphate + acetate [RHEA:35083]
  Cofactors: Mg(2+)
  Location: Cytoplasm
  Evidence for the pathway: by sequence model
